Ortholog: stonin
KEGG ortholog K20067
Symbol: STON

## Functional classification
  KEGG Orthology (KO) > Brite Hierarchies > Protein families: genetic information processing > Membrane trafficking
  Membrane trafficking > Endocytosis > Clathrin-mediated endocytosis > Others

## Genes in model organisms
  Homo sapiens (human): STON1, STON1-GTF2A1L, STON2
  Mus musculus (house mouse): Ston2, Ston1
  Drosophila melanogaster (fruit fly): stnB, stnA
  Caenorhabditis elegans (nematode): unc-41
  Rattus norvegicus (rat): Ston2, Ston1
  Danio rerio (zebrafish): ston1, ston2

## References
  Walther K et al. Human stoned B interacts with AP-2 and synaptotagmin and facilitates clathrin-coated vesicle uncoating. EMBO Rep 2:634-40 (2001) doi:10.1093/embo-reports/kve134
  Fergestad T et al. The stoned proteins regulate synaptic vesicle recycling in the presynaptic terminal. J Neurosci 19:5847-60 (1999) doi:10.1523/JNEUROSCI.19-14-05847.1999
